Pseudomonas aeruginosa UCBPP-PA14 (BioModels MODEL2106110001): Ubiquinone biosynthesis
Organism: Pseudomonas aeruginosa UCBPP-PA14
21 reactions and 16 genes.

reaction | equation | compartment | EC | gene rule | PMID
4-hydroxyphenylpyruvate dioxygenase | O2 + p-hydroxyphenylpyruvate -> CO2 + Homogentisate | cytosol | 1.13.11.27 | PA14_03000 or hpd [PA14_53070] | -
Naphthoate synthase | Succinylbenzoyl-CoA -> CoA + 1-4-Dihydroxy-2-naphthoate | cytosol | 4.1.3.36 | gnyH [PA14_38470] | -
nitrous-oxide reductase precursor | Nitrous oxide + Ubiquinol-8 -> H2O + N2 + Ubiquinone-8 | cytosol | - | nosZ [PA14_20200] | -
Isochorismate synthase | Chorismate <-> Isochorismate | cytosol | 5.4.4.2 | pchA [PA14_09210] | -
chorismate pyruvate-lyase (4-hydroxybenzoate-forming) | Chorismate -> Pyruvate + 4-Hydroxybenzoate | cytosol | 4.1.3.40 | ubiC [PA14_70720] | -
Hydroxybenzoate octaprenyltransferase | 4-Hydroxybenzoate + Farnesylfarnesylgeraniol -> PPi + 3-Octaprenyl-4-hydroxybenzoate + H+ | cytosol | 2.5.1.-, 2.5.1.39 | ubiA [PA14_70730] | -
Octaprenyl-hydroxybenzoate decarboxylase | H+ + 3-Octaprenyl-4-hydroxybenzoate -> CO2 + 2-Octaprenylphenol | cytosol | 4.1.1.-, 4.1.1.98 | PA14_03130 or ubiD [PA14_69150] | -
2-Octaprenylphenol hydroxylase | 0.5 O2 + 2-Octaprenylphenol -> 2-Octaprenyl-6-hydroxyphenol | cytosol | - | ubiB [PA14_69140] or ubiB [PA14_66920] | -
2-octaprenyl-6-hydroxyphenol methylase | S-Adenosyl-L-methionine + 2-Octaprenyl-6-hydroxyphenol <-> S-Adenosyl-homocysteine + H+ + 2-Octaprenyl-6-methoxyphenol | cytosol | 2.1.1.222, 2.1.1.64 | ubiG [PA14_23220] | -
2-polyprenyl-6-hydroxyphenol methylase | S-Adenosyl-L-methionine + 2-nonaprenyl-6-hydroxyphenol <-> S-Adenosyl-homocysteine + 2-nonaprenyl-6-methoxyphenol | cytosol | 2.1.1.222 | ubiG [PA14_23220] | -
3-demethylubiquinone-9 3-methyltransferase | 3-Demethylubiquinol-9 + S-Adenosyl-L-methionine <-> Ubiquinol-9 + S-Adenosyl-homocysteine | cytosol | 2.1.1.64 | ubiG [PA14_23220] | -
3-Dimethylubiquinonol 3-methyltransferase | S-Adenosyl-L-methionine + 2-Octaprenyl-3-methyl-5-hydroxy-6-methoxy-1,4-benzoquinol <-> S-Adenosyl-homocysteine + H+ + Ubiquinol-8 | cytosol | 2.1.1.64 | ubiG [PA14_23220] | -
2-methoxy-6-polyprenyl-1,4-benzoquinol methylase | S-Adenosyl-L-methionine + 2-nonaprenyl-6-methoxy-1,4-benzoquinol <-> S-Adenosyl-homocysteine + 2-nonaprenyl-3-methyl-6-methoxy-1,4-benzoquinol + H+ | cytosol | 2.1.1.201 | ubiE [PA14_66900] | -
5-demethoxyubiquinol hydroxylyase | O2 + 2-nonaprenyl-3-methyl-6-methoxy-1,4-benzoquinol <-> 3-Demethylubiquinol-9 | cytosol | 1.14.-.- | PA14_08400 | -
2-nonaprenyl-6-methoxyphenol hydroxylase | 0.5 O2 + 2-nonaprenyl-6-methoxyphenol <-> 2-nonaprenyl-6-methoxy-1,4-benzoquinol | cytosol | 1.14.3.- | ubiH [PA14_68980] | -
2-octaprenyl-6-methoxyphenol hydroxylase | 0.5 O2 + 2-Octaprenyl-6-methoxyphenol -> 2-Octaprenyl-6-methoxy-1,4-benzoquinol | cytosol | - | ubiH [PA14_68980] | -
2-Octaprenyl-6-methoxy-benzoquinol methylase | S-Adenosyl-L-methionine + 2-Octaprenyl-6-methoxy-1,4-benzoquinol -> S-Adenosyl-homocysteine + H+ + 2-Octaprenyl3-methyl-6-methoxy- 1,4-benzoquinol | cytosol | 2.1.1.201 | ubiE [PA14_66900] | -
2-Octaprenyl-3-methyl-6-methoxy-1,4-benzoquinol hydroxylase | 0.5 O2 + 2-Octaprenyl3-methyl-6-methoxy- 1,4-benzoquinol -> 2-Octaprenyl-3-methyl-5-hydroxy-6-methoxy-1,4-benzoquinol | cytosol | - | PA14_68955 | -
4-hydroxybenzoate polyprenyltransferase | 4-Hydroxybenzoate + Solanesyl diphosphate -> PPi + Nonaprenyl-4-hydroxybenzoate + H+ | cytosol | 2.5.1.39 | ubiA [PA14_70730] | -
nonaprenyl-4-hydroxybenzoate decarboxylase | H+ + Nonaprenyl-4-hydroxybenzoate <-> CO2 + 2-nonaprenylphenol | cytosol | 4.1.1.- | PA14_11860 or ubiD [PA14_69150] | -
2-Nonaprenylphenol hydroxylase | O2 + 2 H+ + 2-nonaprenylphenol <-> H2O + 2-nonaprenyl-6-hydroxyphenol | cytosol | 1.14.13.- | ubiB [PA14_69140] or ubiB [PA14_66920] | -

Genes: PA14_03000, hpd, PA14_03130, ubiD, ubiB, PA14_08400, gnyH, ubiG, nosZ, PA14_11860, pchA, ubiE, PA14_68955, ubiH, ubiC, ubiA